Increase, Mutations leads to Increased microRNA expression
Key event relationship 2609, AOP-Wiki
Upstream event: Increase, Mutations
Downstream event: Increased microRNA expression

Taxa (evidence): human and other cells in culture (high), mice (high)
Life stages: Not Otherwise Specified
Sex: Female (high)

Part of:
- DNA damage and mutations leading to Metastatic Breast Cancer (AOP 443)

Description:
Upstream event: increased, mutations
Downstream event: increased miRNA
The Key Event Relationship (KER) depicted involves a chain of events associated with genetic changes and molecular responses. The upstream event is characterized by "Increase in Mutations," indicating a heightened occurrence of changes in the DNA sequence, structure, or arrangement. These mutations can arise from various factors, such as environmental exposures, errors during DNA replication, or DNA repair deficiencies.
The downstream event in this KER is the "Increase in miRNA levels." As a consequence of increased mutations, there is an elevation in the levels of microRNAs (miRNAs), which are small non-coding RNA molecules that play a role in regulating gene expression. The alterations in DNA resulting from mutations can influence the expression of miRNAs, leading to changes in their abundance.
This KER suggests a potential link between genetic changes and miRNA regulation. It highlights the intricate molecular interactions within the cell, where mutations in the genome can impact miRNA expression patterns. Understanding this relationship contributes to a broader understanding of how genetic alterations can influence gene expression and cellular responses.

Evidence collection:
Adhering to OECD guidelines, a systematic evidence collection approach was implemented to substantiate the Key Event Relationship (KER) "Increase in Mutations leads to Increase in miRNA levels." Initial evidence was obtained through molecular assays that quantified and characterized mutations induced by genotoxic agents. Whole-genome sequencing, mutation-specific PCR, and mutational profiling elucidated the nature and frequency of mutations, providing direct support for the first part of the relationship. Complementary mechanistic studies explored the molecular pathways linking mutations to changes in miRNA levels, shedding light on potential regulatory mechanisms involved. Bioinformatics analyses identified potential miRNA targets associated with the mutated genes.
To establish the subsequent increase in miRNA levels, expression profiling techniques were employed, including microarray and next-generation sequencing. These approaches enabled the quantification of miRNA abundance across various experimental conditions and validated the miRNAs that exhibited altered expression in response to mutations. Additionally, cross-species and cross-strain comparisons enhanced the robustness of the evidence.
Case-control studies involving both in vitro and in vivo models, as well as human populations exposed to genotoxic agents, provided real-world relevance to the KER. These studies revealed a significant correlation between increased mutagenesis and altered miRNA expression profiles, reinforcing the mechanistic underpinnings of the relationship.
By integrating data from diverse sources, conducting mechanistic investigations, and aligning results with OECD principles, a comprehensive and substantiated evidence base was established for the KER "Increase in Mutations leads to Increase in miRNA levels."

Weight of evidence:
Evidences suggest that transcription pathway for miRNAs is regulated in the DNA damage response (DDR). The tumour suppressor p53 is a well-known transcription factor that is activated in response to DNA damage and causes cell growth arrest, promotes apoptosis, inhibits angiogenesis, and mediates DNA repair (Meek et al., 2009). Global miRNA expression investigations identified the miRNA components of p53 transcriptional pathways and demonstrated that a cohort of miRNAs are up-regulated in a p53-dependent manner following DNA damage. The miR-34 family (miR-34a, miR-34b/c) was the first transcriptional target of p53 to be discovered. p53 directly transactivates miR-15a/16-1, miR-29, miR-107, miR-145, miR-192, miR-194, miR-215, and miR-605 in addition to the miR-34 family.

Biological plausibility:
Various transcription factors regulate miRNA expression.The p53 protein also functions as a transcriptional repressor by binding to miRNA promoters and preventing the recruitment of transcriptional activators.For example, p53 prevents the TATA-binding protein from binding to the TAATA site in the promoter of the miR-17-92 cluster gene, suppressing transcription. Under hypoxic conditions, the miR-17-92 cluster is suppressed by a p53-dependent mechanism, making cells more susceptible to hypoxia-induced death (Yan et al.,2009). Cells can amplify the p53 signal by fine-tuning the p53 signalling pathway and the miRNA network, which improves cell sensitivity to external signals.
Other DNA damage-responsive transcription factors, such as NF-kB, E2F, and Myc, are also involved in miRNA transcription regulation. Both E2F and Myc promote miR-17-92 cluster transcription, which reduces E2F and Myc expression, establishing an autoregulatory negative feedback loop. Furthermore, Myc-induced miRNAs have an impact on cell proliferation and cell fate in Myc-mediated cells (Kim et al.,2010). Myc-induced miR-20a, for example, targets cdkn1a, a gene that encodes a negative regulator of cell-cycle progression, while Myc-induced miR-221 and miR-222 target the CDKN1b and CDKN1c genes, respectively, that trigger cell-cycle arrest. Little is currently known about how miRNA gene expression is transcriptionally regulated due to a lack of basic information about miRNA gene structure. Global prediction and verification of promoter regions of miRNA genes would allow us to further explore the functional interaction of transcriptional machinery and epigenetic miRNA regulation. p53 regulates miRNA maturation not only during transcription but also during processing of initial miRNA transcripts, resulting in crosstalk between the p53 network and the DDR's miRNA biogenesis machinery. Many p53-regulated miRNAs target proteins in the DDR, such as cell cycle progression and apoptosis, to affect the DDR.

Empirical evidence:
There are findings that strongly link the different elements of DNA damage and repair events to the expression of miRNA.
- Zhang and coworkers examined genome-wide mature miRNA expression in Atm+/+ and Atm-/- littermate mouse embryonic fibroblasts to see how miRNAs are regulated in the DNA damage response (MEFs)(Zhang et al.,2011).
- MEFs were given neocarzinostatin (NCS), a radiomimetic medication that causes DSBs (Ziv et al., 2006). Mouse miRNA microarray analysis was used to determine miRNA expression profile in each sample, which was done at several time points (0–24 hr). As many as 71 distinct miRNAs were found to be considerably (2-fold) upregulated in the NCS-treated Atm+/+ MEFs, but not in the corresponding Atm-/- MEFs, implying that DNA damage stress causes broad-spectrum changes in miRNA expression.
- The functioning of the Atm gene is required for the induction of these miRNAs. The DNA damage induction of these miRNAs was entirely eliminated when ATM was knocked out of the Atm-/- MEFs, implying that ATM is a critical regulator of KSRP activity in miRNA synthesis.
- To see if DNA damage enhances the transcription of these miRNAs, researchers used quantitative reverse-transcriptase PCR (RT-PCR) using primer sets built particularly for pri-miRNAs to look at the expression levels of primary miRNA transcripts (pri-mRNAs) in both Atm+/+ and Atm-/- MEFs. Regardless of ATM status, these pri-miRNAs did not show any significant induction or reduction (50 percent change) in transcription levels during the DNA damage response.
- The study used a pair of human fibroblast cell lines with proficient (GM0637) or deficient (GM9607) ATM to assess the levels of six representative mature miRNAs that were randomly selected out of the pool for both ATM- and KSRP-induced miRNAs to confirm that DNA damage-mediated miRNA induction in MEFs was not species specific.
- Following NCS treatment, the levels of these miRNAs increased dramatically in ATM-proficient cells but not in ATM-deficient cells, matching the findings from MEFs. DNA damage was not induced by the control miR-218, which is not regulated by ATM or KSRP.
- After DNA damage, -KSRP was necessary for miRNA induction. When KSRP was knocked out, the induction of these miRNAs was significantly reduced, demonstrating a functional connection between KSRP and ATM in miRNA synthesis.
- According to Wan et al., regulatory RNA-binding proteins in the Drosha and Dicer complexes, such as DDX5 and KSRP, drive posttranscriptional processing of primary and precursor miRNAs after DNA damage. The findings show that nuclear export of pre-miRNAs is increased in an ATM-dependent manner after DNA damage. The ATM-activated AKT kinase phosphorylates Nup153, a main component of the nucleopore, resulting in enhanced interaction between Nup153 and Exportin-5 (XPO5) and increased nuclear export of pre-miRNAs. These findings demonstrate that DNA damage signalling is important for miRNA transport and maturation.
- To test the DNA-damage induction of miRNAs in human cells, researchers looked at mature miRNA expression in human fibroblast GM0637 cells treated with the radiomimetic drug neocarzinostatin (NCS) in the presence or absence of the ATM inhibitor KU55933.
- In agreement with previous reports showing that ATM-activated p53 and KSRP promote miRNA expression (Suzuki et al., 2009; Zhang et al., 2011), the study found 61 p53-dependent miRNAs and 29 KSRP-dependent miRNAs among the ATM-induced miRNAs.
- The study also examined the levels of different forms of miRNAs (pri- miRNAs, pre-miRNAs, and mature miRNAs) selected from the ATM-induced miRNAs, including KSRP-dependent miRNAs (let-7a, 15a, 15b, 16, 125b, 21, 27b, 98, and 199a), p53- dependent miRNAs (34a), and KSRP/p53-independent miRNAs (181a, 382, and 338).
- As a control, miR-218, which is unaffected by DNA damage, was also included in the examination. With the exception of miR-34a, which is known to be transactivated by p53, there were no significant increases in expression of primary transcripts for these miRNAs following DNA damage. -These results suggest that DNA damage may promote posttranscriptional maturation of the miRNAs.
- Neither KSRP nor p53 were required for the expression of miR-181a, miR-382, or miR-338. Stable knockdown of KSRP or p53 could not prevent their induction following DNA damage, but knockdown of ATM did, indicating that the increased miRNAs in the DDR are accounted for by another ATM-dependent mechanism. The miR-34a and miR-21 controls were reliant on p53 and KSRP, respectively.
- These findings imply that DNA damage may increase miRNA maturation after transcription. Neither KSRP nor p53 were required for the expression of miR-181a, miR-382, or miR-338. Stable knockdown of KSRP or p53 could not prevent their induction following DNA damage, but knockdown of ATM did, indicating that the increased miRNAs in the DDR are accounted for by another ATM-dependent mechanism. As previously observed (He et al., 2007; Trabucchi et al., 2009), the controls miR-34a and miR-21 were reliant on p53 and KSRP, respectively.
- A group of miRNAs is induced in an ATM-dependent way after DNA damage. Prior to NCS (500 ng/ml) treatment, human fibroblast GM0637 (ATM-proficient) cells were pretreated with ATM inhibitor KU55933 (10 mM) or DMSO. For microarray analysis, cells were taken 4 hours after NCS treatment.
- There was an increase in miRNA levels as well as a drop in miRNA levels.
- The miRNA expression profile from GM0637 cells treated with DMSO or ATM inhibitor was used to identify ATM-dependent (ATM-IN/Ctrl 0.67) and ATM-independent (ATM-IN/Ctrl > 0.67) miRNAs.
- Human Mammary Epithelial progenitor Cells (HMEpC) and Human Small Airway Epithelial progenitor Cells (HSAEpC) were cultivated. Cells were cultivated to population doubling 5 before being aliquoted and frozen in Promocell culture media, which contained 10% DMSO and 5% Human Serum Albumin (HSA, Octalbine). All tests used cells cultivated from a freshly thawed vial and expanded until population doubling was reached. Up to 16 population doublings, the HMEpC/HSAEpC maintained their proliferation characteristics (Jaarsveld et al,.2014)
- As previously stated, miRNA RT-qPCR expression analysis was performed on 8 normal breast tissue samples and 84 breast tumour tissue samples utilising microfluidic cards (A&B TLDA arrays, Applied Biosystems) (Van der Auwera et al., 2010).
- MiRNA microarray analysis was carried out on i.untreated and cisplatin/IR treated HMEpC and HSAEpC cells (4 replicates for each condition), (ii) 18 lung tumour tissue tissue samples and 14 adjacent 'normal' lung tissue samples (representing NSCLC subtypes), and (iii) 52 breast cancer cell lines (Riaz et al., 2013) and 12 lung cancer cell lines. RNA Bee was used to isolate total —-RNA (Bio- Connect, the Netherlands). One mg of RNA was hybridised with an Exiqon LNATM-based probeset (versions 10 and 7 for cell lines and lung tissue, respectively), and spotted in duplicate on Nexterion E slides (Pothof et al., 2009).
- The severity of DNA damage determines the outcome of DDR signalling, i.e. repair and survival or apoptosis/senescence. Since there is evidence in the literature that all these branches within the DDR can be defective in cancer, conditions were established to identify miRNAs that are regulated upon DNA damage in general, independent of biological outcome.
- Two genotoxic therapeutic agents (cisplatin and IR) were used for which a dose was determined that allows for cellular recovery after DNA damage and a dose that induces primarily cell death or senescence.
- To define the conditions for recovery clonal survival assay was used, which determines the capacity of individual cells to recover and form colonies after DNA damage.
- 0.25 mM cisplatin or 1.5 Gy IR were chosen, both resulting in a 50% reduction of HMEpC colony formation , thus 50% of all initially damaged cells can still grow out into a colony within 10 days. --As expected, these conditions activate the DDR and induce cell cycle arrest
- Following that, a higher dose at which the cells suffer apoptosis following cisplatin treatment was determined using an MTT assay. HMEpC viability was reduced by 50% after 48 hours of treatment with 15 mM cisplatin, which was accompanied by lower cellular PARP1 levels, an apoptosis marker. It's worth noting that at this concentration, all cells will eventually die. In contrast to cisplatin, a high dose of IR caused cellular senescence rather than apoptosis, which has no effect on cellular viability as assessed by the MTT experiment.
- HMEpCs were treated with low and high doses of cisplatin and IR to characterise the miRNA response to DNA damage. Total RNA was isolated 6 hours, 12 hours, and 24 hours after the commencement of treatment for each genotoxic treatment and dose based on miRNA kinetics after DNA damage treatment (Pothof et al., 2009; Zhang et al., 2011). MiRNA profiling was carried out on 725 human miRNAs utilising miRNA arrays with Locked Nucleic Acid-based capture probes. Before normalisation, the reproducibility between biological replicates (n 14 4) was examined, revealing that the correlation between replicates was higher than that between non-replicates. After normalisation, condition-specific regulation of miRNAs was shown to be dependent on the kind of genotoxic stress and dose, as well as miRNAs that showed oppo-site regulation after IR and cisplatin treatment.
- General miRNA responders to DNA damage, i.e. significantly regulated miRNAs across all genotoxic conditions per time point were focused.Several general DDR miRNAs were identified and most were regulated at 6 h and 12 h after treatment , which is in agreement with published miRNA expression kinetics after DNA damage (Pothof et al., 2009;). In conclusion, the study could identify several miRNAs that can be characterized as general responders to genotoxic cancer treatments in HMEpCs.

Uncertainties and inconsistencies:
In response to stressors like as ionising radiation, miRNAs are differently regulated. When exposed to IR, miRNA expression is frequently disrupted. Some miRNAs are induced by IR, while others are suppressed, a decision that is likely based on the target genes implicated. This figure summarises the miRNAs mentioned in this review whose expression changes in response to IR. Lists of miRNAs whose induction or repression has been detected are on the left and right, respectively. MiRNAs are in the middle, and both induction and repression have been found in many cell types. The centre contains the biggest group of miRNAs, demonstrating how diverse the miRNA profile can be from one cell type to the next. Bold miRNAs play a role in several parts of the DDR.
Induced miRNAs were reported by some studies (Cha et al.,2009;Chaudhary et al 201; Chaudhary et al 2012; Chaudhary et al 2013;Kwon et al.,2013;Mueller et al.,2013;Shin et al.,2009;Sokolov et al.,2012;Wagner et al.,2010),whereas repressed miRNAs are observed in some(Cha et al., 2009,Chaudhari et al.,2010).Both induction and repression of some miRNA were seen in different cell types and results are inconclusive (Cha et al.,2009;Chaudhary et al 201; Chaudhary et al 2012; Chaudhary et al 2013;Kwon et al.,2013;Mueller et al.,2013;Shin et al.,2009;Sokolov et al.,2012;Wagner et al.,2010; Kraemer et al., 2011; Moskwa et al.,2011;Niemoeller et al.,2011;Sokolov et al., 2012;Wagner et al.,2010).This inconsistency could be due to different doses of stressor.
DNA damage response influences miRNA expression, at the same time miRNA can also influence DDR, cell cycle etc.The miR-34 family produces a cell-cycle arrest in the G1 phase and slows cell-cycle progression by targeting multiple cell cycle regulators when ectopically produced, implying tumor-suppressing potential. The miR-34 family, for example, specifically targets and inhibits cyclin-dependent kinase 4 (CDK4), CDK6, E2F3, Myc, and NMYC (Chang et al.,2007,He et al., 2007).
MiRNA expression can be influenced by DNA damage and mutation, but miRNA can also regulate DNA damage response and cell cycle.By suppressing the transcripts of numerous genes that govern cell-cycle checkpoints or metabolism, these p53-induced miRNAs contribute to cell-cycle arrest (Su et al.,2010;Georges et al.,2008;Hermeking et al.,2012;Klein et al., 2010; Liu et al.,2011; Suh et al.,2011). Wip1 phosphatase, a master inhibitor in the DDR that inhibits the activation and stability of p53, is targeted and repressed by miR-16 and miR-29, resulting in p53 induction (Ugalde et al.,2011; Zhang et al.,2010). Cellcycle arrest is induced by ectopic expression of miR-192/215, which targets a number of genes that regulate the G1/S and G2/M checkpoints (Bulavin et al.,2004).
The oncogene c-Myc is directly targeted by miR-145, implying that p53 suppresses cMyc activities through regulating miRNA expression (Sachdeva et al.,2009, Suh et al.,2011). p53-induced miRNAs, interestingly, influence p53 activity in a positive feedback loop (Han et al.,2012, Hermeking et al.,2012). SIRT1 acetylation and activation are increased when miR-34 inhibits it (Yamakuchi et al., 2008). Mdm2 expression is directly inhibited by miR-192, miR-194, miR-215, and MiR-605, while Wip1 is inhibited by miR-29, resulting in higher p53 levels and activity. (Braun et al.,2008, Pichiorri et al.,2010, Xiao et al., 2011).

Known modulating factors:
miRNA expression profiles are influenced by a variety of DNA damaging stressors. Pothof et al. were the first to notice differences in miRNA expression in cell-cycle checkpoints and DNA repair in UV-treated cells (Pothof et al., 2009). Other DNA damaging agents, such as cisplatin, doxorubicin, IR, and NCS, were used to examine miRNA expression profiles in cells (Galluzzi et al., 2010, Saleh et al.,2011;Suzuki et al.,2009). Different levels of DNA damage appear to activate different groups of miRNAs, implying that miRNAs regulate the DDR through a mechanism that is dependent on the type and severity of the DNA damage.

Quantitative understanding:
The below table gives the evidence for DNA damage responses influencing the expression of miRNA as well as miRNA expression influencing DNA damage response.
| Method/ measurement reference | Reliability | Strength of evidence | Assay fit for purpose | Repeatability/ reproducibility | Direct measure
Human cell line | Western blotting,clonal survival assay, FACs(Jaarsveld et al., 2014) | YEs | Strong | Yes | Yes | Yes
Mice | Free radic CyQuant cell Proliferation assay (Abdelfattah et al.,2018) | Yes | Strong | Yes | Yes | Yes
RNA sequence analysis, Immuno staining, immunoblotting, Flowcytometry, COMET assay, qRT PCR(Liu et al., 2017) | Yes | Strong | Yes | Yes | Yes
Microarray (Zhang et al.,2011) | Yes | Strong | Yes | Yes | Yes
qRT-PCR, RIP assay, Immunogold EM(Wan et al.,2013) | Yes | | | |
Canine | micro array(Bulkowska et al., 2017) | Yes | Strong | Yes | Yes | Yes

Response-response relationship:
Activity of pri-miR-218, pri-miR-16-1, pri-miR-21, and pri- miR-199a had significantly increased binding with Drosha (2.5- to 3.2-fold) after DNA damage (Zhang et al.,2011)

Time scale:
It has been noted that, within hours of DNA damage,miRNA expression were induced(Wan et al.,2013).

Feedback loops:
Not specific ones available.

Taxonomic applicability:
Not specific through any particular life stage or gender.

References:
Abdelfattah, N., Rajamanickam, S., Panneerdoss, S., Timilsina, S., Yadav, P., Onyeagucha, B. C., ... & Rao, M. K. (2018). MiR-584-5p potentiates vincristine and radiation response by inducing spindle defects and DNA damage in medulloblastoma. Nature communications, 9(1), 1-19.
Braun, C. J., Zhang, X., Savelyeva, I., Wolff, S., Moll, U. M., Schepeler, T., ... & Dobbelstein, M. (2008). p53-Responsive micrornas 192 and 215 are capable of inducing cell cycle arrest. Cancer research, 68(24), 10094-10104.
Bulkowska, M., Rybicka, A., Senses, K. M., Ulewicz, K., Witt, K., Szymanska, J., ... & Krol, M. (2017). MicroRNA expression patterns in canine mammary cancer show significant differences between metastatic and non-metastatic tumours. BMC cancer, 17(1), 1-17.
Bulavin, D. V., Phillips, C., Nannenga, B., Timofeev, O., Donehower, L. A., Anderson, C. W., ... & Fornace, A. J. (2004). Inactivation of the Wip1 phosphatase inhibits mammary tumorigenesis through p38 MAPK–mediated activation of the p16 Ink4a-p19 Arf pathway. Nature genetics, 36(4), 343-350.
Cha, H. J., Shin, S., Yoo, H., Lee, E. M., Bae, S., Yang, K. H., ... & An, S. (2009). Identification of ionizing radiation-responsive microRNAs in the IM9 human B lymphoblastic cell line. International journal of oncology, 34(6), 1661-1668.
Chaudhry, M. A., & Omaruddin, R. A. (2012). Differential regulation of microRNA expression in irradiated and bystander cells. Molecular Biology, 46(4), 569-578.
Chaudhry, M. A., Omaruddin, R. A., Brumbaugh, C. D., Tariq, M. A., & Pourmand, N. (2013). Identification of radiation-induced microRNA transcriptome by next-generation massively parallel sequencing. Journal of radiation research, 54(5), 808-822..
Chaudhry, M. A., Omaruddin, R. A., Kreger, B., De Toledo, S. M., & Azzam, E. I. (2012). Micro RNA responses to chronic or acute exposures to low dose ionizing radiation. Molecular biology reports, 39(7), 7549-7558.
Chaudhry, M. A., Sachdeva, H., & Omaruddin, R. A. (2010). Radiation-induced micro-RNA modulation in glioblastoma cells differing in DNA-repair pathways. DNA and cell biology, 29(9), 553-561..
Chang, T. C., Wentzel, E. A., Kent, O. A., Ramachandran, K., Mullendore, M., Lee, K. H., ... & Mendell, J. T. (2007). Transactivation of miR-34a by p53 broadly influences gene expression and promotes apoptosis. Molecular cell, 26(5), 745-752.
Galluzzi, L., Morselli, E., Vitale, I., Kepp, O., Senovilla, L., Criollo, A., ... & Kroemer, G. (2010). miR-181a and miR-630 regulate cisplatin-induced cancer cell death. Cancer research, 70(5), 1793-1803.
Georges, S. A., Biery, M. C., Kim, S. Y., Schelter, J. M., Guo, J., Chang, A. N., ... & Chau, B. N. (2008). Coordinated regulation of cell cycle transcripts by p53-Inducible microRNAs, miR-192 and miR-215. Cancer research, 68(24), 10105-10112.
Han, C., Wan, G., Langley, R. R., Zhang, X., & Lu, X. (2012). Crosstalk between the DNA damage response pathway and microRNAs. Cellular and molecular life sciences, 69(17), 2895-2906.
Han, C., Liu, Y., Wan, G., Choi, H. J., Zhao, L., Ivan, C., ... & Lu, X. (2014). The RNA-binding protein DDX1 promotes primary microRNA maturation and inhibits ovarian tumor progression. Cell reports, 8(5), 1447-1460.
Hermeking, H. (2012). MicroRNAs in the p53 network: micromanagement of tumour suppression. Nature reviews cancer, 12(9), 613-626.
He, L., He, X., Lim, L. P., De Stanchina, E., Xuan, Z., Liang, Y., ... & Hannon, G. J. (2007). A microRNA component of the p53 tumour suppressor network. Nature, 447(7148), 1130-1134.
Kim, J. W., Mori, S., & Nevins, J. R. (2010). Myc-induced microRNAs integrate Myc-mediated cell proliferation and cell fate. Cancer research, 70(12), 4820-4828.
Klein, U., Lia, M., Crespo, M., Siegel, R., Shen, Q., Mo, T., ... & Dalla-Favera, R. (2010). The DLEU2/miR-15a/16-1 cluster controls B cell proliferation and its deletion leads to chronic lymphocytic leukemia. Cancer cell, 17(1), 28-40.
Kraemer, A., Anastasov, N., Angermeier, M., Winkler, K., Atkinson, M. J., & Moertl, S. (2011). MicroRNA-mediated processes are essential for the cellular radiation response. Radiation research, 176(5), 575-586.
Kwon, J. E., Kim, B. Y., Kwak, S. Y., Bae, I. H., & Han, Y. H. (2013). Ionizing radiation-inducible microRNA miR-193a-3p induces apoptosis by directly targeting Mcl-1. Apoptosis, 18(7), 896-909.
Liu, M., Lang, N., Chen, X., Tang, Q., Liu, S., Huang, J., ... & Bi, F. (2011). miR-185 targets RhoA and Cdc42 expression and inhibits the proliferation potential of human colorectal cells. Cancer letters, 301(2), 151-160.
Liu, Z., Zhang, C., Khodadadi-Jamayran, A., Dang, L., Han, X., Kim, K., ... & Zhao, R. (2017). Canonical microRNAs enable differentiation, protect against DNA damage, and promote cholesterol biosynthesis in neural stem cells. Stem cells and development, 26(3), 177-188.
Meek, D. W. (2009). Tumour suppression by p53: a role for the DNA damage response?. Nature Reviews Cancer, 9(10), 714-723.
Moskwa, P., Buffa, F. M., Pan, Y., Panchakshari, R., Gottipati, P., Muschel, R. J., ... & Chowdhury, D. (2011). miR-182-mediated downregulation of BRCA1 impacts DNA repair and sensitivity to PARP inhibitors. Molecular cell, 41(2), 210-220.
Mueller, A. C., Sun, D., & Dutta, A. (2013). The miR-99 family regulates the DNA damage response through its target SNF2H. Oncogene, 32(9), 1164-1172.
Niemoeller, O. M., Niyazi, M., Corradini, S., Zehentmayr, F., Li, M., Lauber, K., & Belka, C. (2011). MicroRNA expression profiles in human cancer cells after ionizing radiation. Radiation oncology, 6(1), 1-5.
Pichiorri, F., Suh, S. S., Rocci, A., De Luca, L., Taccioli, C., Santhanam, R., ... & Croce, C. M. (2010). Downregulation of p53-inducible microRNAs 192, 194, and 215 impairs the p53/MDM2 autoregulatory loop in multiple myeloma development. Cancer cell, 18(4), 367-381.
Pothof, J., Verkaik, N. S., Van Ijcken, W., Wiemer, E. A., Ta, V. T., Van Der Horst, G. T., ... & Persengiev, S. P. (2009). MicroRNA‐mediated gene silencing modulates the UV‐induced DNA‐damage response. The EMBO journal, 28(14), 2090-2099.
Riaz, M., van Jaarsveld, M. T., Hollestelle, A., Prager-van der Smissen, W. J., Heine, A. A., Boersma, A. W., ... & Martens, J. W. (2013). miRNA expression profiling of 51 human breast cancer cell lines reveals subtype and driver mutation-specific miRNAs. Breast cancer research, 15(2), 1-17.
Shin, S., Cha, H. J., Lee, E. M., Lee, S. J., Seo, S. K., Jin, H. O., ... & An, S. (2009). Alteration of miRNA profiles by ionizing radiation in A549 human non-small cell lung cancer cells. International journal of oncology, 35(1), 81-86.
Sokolov, M. V., Panyutin, I. V., & Neumann, R. D. (2012). Unraveling the global microRNAome responses to ionizing radiation in human embryonic stem cells. PloS one, 7(2), e31028.
Su, X., Chakravarti, D., Cho, M. S., Liu, L., Gi, Y. J., Lin, Y. L., ... & Flores, E. R. (2010). TAp63 suppresses metastasis through coordinate regulation of Dicer and miRNAs. Nature, 467(7318), 986-990.
Suh, S. O., Chen, Y., Zaman, M. S., Hirata, H., Yamamura, S., Shahryari, V., ... & Dahiya, R. (2011). MicroRNA-145 is regulated by DNA methylation and p53 gene mutation in prostate cancer. Carcinogenesis, 32(5), 772-778.
Sachdeva, M., Zhu, S., Wu, F., Wu, H., Walia, V., Kumar, S., ... & Mo, Y. Y. (2009). p53 represses c-Myc through induction of the tumor suppressor miR-145. Proceedings of the National Academy of Sciences, 106(9), 3207-3212.
Suh, S. O., Chen, Y., Zaman, M. S., Hirata, H., Yamamura, S., Shahryari, V., ... & Dahiya, R. (2011). MicroRNA-145 is regulated by DNA methylation and p53 gene mutation in prostate cancer. Carcinogenesis, 32(5), 772-778.
Saleh, A. D., Savage, J. E., Cao, L., Soule, B. P., Ly, D., DeGraff, W., ... & Simone, N. L. (2011). Cellular stress induced alterations in microRNA let-7a and let-7b expression are dependent on p53. PloS one, 6(10), e24429.
Suzuki, H. I., Yamagata, K., Sugimoto, K., Iwamoto, T., Kato, S., & Miyazono, K. (2009). Modulation of microRNA processing by p53. Nature, 460(7254), 529-533.
Ugalde, A. P., Ramsay, A. J., De La Rosa, J., Varela, I., Mariño, G., Cadiñanos, J., ... & López‐Otín, C. (2011). Aging and chronic DNA damage response activate a regulatory pathway involving miR‐29 and p53. The EMBO journal, 30(11), 2219-2232.
van Jaarsveld, M. T., Wouters, M. D., Boersma, A. W., Smid, M., van IJcken, W. F., Mathijssen, R. H., ... & Pothof, J. (2014). DNA damage responsive microRNAs misexpressed in human cancer modulate therapy sensitivity. Molecular oncology, 8(3), 458-468.
Van der Auwera, I., Limame, R., Van Dam, P., Vermeulen, P. B., Dirix, L. Y., & Van Laere, S. J. (2010). Integrated miRNA and mRNA expression profiling of the inflammatory breast cancer subtype. British journal of cancer, 103(4), 532-541.
Wan, G., Zhang, X., Langley, R. R., Liu, Y., Hu, X., Han, C., ... & Lu, X. (2013). DNA-damage-induced nuclear export of precursor microRNAs is regulated by the ATM-AKT pathway. Cell reports, 3(6), 2100-2112.
Wagner-Ecker, M., Schwager, C., Wirkner, U., Abdollahi, A., & Huber, P. E. (2010). MicroRNA expression after ionizing radiation in human endothelial cells. Radiation oncology, 5(1), 1-10.
Xiao, J., Lin, H., Luo, X., Luo, X., & Wang, Z. (2011). miR‐605 joins p53 network to form a p53: miR‐605: Mdm2 positive feedback loop in response to stress. The EMBO journal, 30(3), 524-532.
Yamakuchi, M., Ferlito, M., & Lowenstein, C. J. (2008). miR-34a repression of SIRT1 regulates apoptosis. Proceedings of the National Academy of Sciences, 105(36), 13421-13426.
Yan, H. L., Xue, G., Mei, Q., Wang, Y. Z., Ding, F. X., Liu, M. F., ... & Sun, S. H. (2009). Repression of the miR‐17‐92 cluster by p53 has an important function in hypoxia‐induced apoptosis. The EMBO journal, 28(18), 2719-2732.
Zhang, X., Wan, G., Mlotshwa, S., Vance, V., Berger, F. G., Chen, H., & Lu, X. (2010). Oncogenic Wip1 phosphatase is inhibited by miR-16 in the DNA damage signaling pathway. Cancer research, 70(18), 7176-7186.
Zhang, X., Wan, G., Berger, F. G., He, X., & Lu, X. (2011). The ATM kinase induces microRNA biogenesis in the DNA damage response. Molecular cell, 41(4), 371-383.